Organism: Pseudomonas aeruginosa (strain UCBPP-PA14)

Sub-pathway: 5-amino-1-(5-phospho-D-ribosyl)imidazole-4-carboxamide from 5-amino-1-(5-phospho-D-ribosyl)imidazole-4-carboxylate
Step 1 of 2: Phosphoribosylaminoimidazole-succinocarboxamide synthase, gene purC (PA14_51240), UniProt Q02IH8, EC 6.3.2.6
  5-amino-1-(5-phospho-D-ribosyl)imidazole-4-carboxylate + L-aspartate + ATP = (2S)-2-[5-amino-1-(5-phospho-beta-D-ribosyl)imidazole-4-carboxamido]succinate + ADP + phosphate + 2 H(+) [RHEA:22628]
  Evidence for the pathway: by sequence model

Sub-pathway: 5-formamido-1-(5-phospho-D-ribosyl)imidazole-4-carboxamide from 5-amino-1-(5-phospho-D-ribosyl)imidazole-4-carboxamide (10-formyl THF route)
Step 1 of 1: Bifunctional purine biosynthesis protein PurH, gene purH (PA14_64200), UniProt Q02FG6, EC 2.1.2.3, 3.5.4.10
  (6R)-10-formyltetrahydrofolate + 5-amino-1-(5-phospho-beta-D-ribosyl)imidazole-4-carboxamide = 5-formamido-1-(5-phospho-D-ribosyl)imidazole-4-carboxamide + (6S)-5,6,7,8-tetrahydrofolate [RHEA:22192]
  IMP + H2O = 5-formamido-1-(5-phospho-D-ribosyl)imidazole-4-carboxamide [RHEA:18445]
  Evidence for the pathway: by sequence model

Sub-pathway: IMP from 5-formamido-1-(5-phospho-D-ribosyl)imidazole-4-carboxamide
Step 1 of 1: Bifunctional purine biosynthesis protein PurH, gene purH (PA14_64200), UniProt Q02FG6, EC 2.1.2.3, 3.5.4.10
  (6R)-10-formyltetrahydrofolate + 5-amino-1-(5-phospho-beta-D-ribosyl)imidazole-4-carboxamide = 5-formamido-1-(5-phospho-D-ribosyl)imidazole-4-carboxamide + (6S)-5,6,7,8-tetrahydrofolate [RHEA:22192]
  IMP + H2O = 5-formamido-1-(5-phospho-D-ribosyl)imidazole-4-carboxamide [RHEA:18445]
  Evidence for the pathway: by sequence model

Sub-pathway: N(2)-formyl-N(1)-(5-phospho-D-ribosyl)glycinamide from N(1)-(5-phospho-D-ribosyl)glycinamide (formate route)
Step 1 of 1: Formate-dependent phosphoribosylglycinamide formyltransferase, gene purT (PA14_15890), UniProt Q02RM4, EC 6.3.1.21
  N(1)-(5-phospho-beta-D-ribosyl)glycinamide + formate + ATP => N(2)-formyl-N(1)-(5-phospho-beta-D-ribosyl)glycinamide + ADP + phosphate + H(+) [RHEA:24829]
  Evidence for the pathway: by sequence model

Sub-pathway: 5-amino-1-(5-phospho-D-ribosyl)imidazole from N(2)-formyl-N(1)-(5-phospho-D-ribosyl)glycinamide
Step 2 of 2: Phosphoribosylformylglycinamidine cyclo-ligase, gene purM (PA14_52040), UniProt Q02IA6, EC 6.3.3.1
  2-formamido-N(1)-(5-O-phospho-beta-D-ribosyl)acetamidine + ATP = 5-amino-1-(5-phospho-beta-D-ribosyl)imidazole + ADP + phosphate + H(+) [RHEA:23032]
  Location: Cytoplasm
  Evidence for the pathway: by sequence model

Pathway: IMP biosynthesis via de novo pathway (purine metabolism) in Pseudomonas aeruginosa (strain UCBPP-PA14).
